Pathway figure: Glutamine-glutamate pathway in astrocytes and neurons; Glutathione synthesis in astrocytes and neurons; lactate production from malate in astrocytes
Paper: Metabolic Changes Following Perinatal Asphyxia: Role of Astrocytes and Their Interaction with Neurons. Tamara Logica, et al. Front Aging Neurosci. 2016;8:116. PMC4921470, Figure 2

Caption: Glutamine-glutamate pathway in astrocytes and neurons; Glutathione synthesis in astrocytes and neurons; lactate production from malate in astrocytes. Abbreviations: Glu, Glutamate; Gln, Glutamine; GS, Glutamine Synthetase; PAG, phosphate-activated glutaminase; TCAC, tricarboxylic acid cycle; GSH, gluthation; Cys, Cysteine; Gly, Glycine; GCL, glutamine Cys ligase; GSH-syn, GSH synthetase.
